# [methyl-Co(III) corrinoid protein]:coenzyme M methyltransferase
KEGG reaction R10000

## Equation
Coenzyme M + Methyl-Co(III) corrinoid protein <=> 2-(Methylthio)ethanesulfonate + Co(I) corrinoid protein

## Compounds
Coenzyme M (C03576, C2H6O3S2)
2-(Methylthio)ethanesulfonate (C03920, C3H8O3S2)
Methyl-Co(III) corrinoid protein (C06020, C20H3CoN4R21)
Co(I) corrinoid protein (C06021, C19CoN4R21)

## Substrate-product pairs
Coenzyme M / 2-(Methylthio)ethanesulfonate (RC00035)
Methyl-Co(III) corrinoid protein / Co(I) corrinoid protein (RC01144)

## Enzymes
[methyl-Co(III) methanol-specific corrinoid protein]---coenzyme M methyltransferase (EC 2.1.1.246)
[methyl-Co(III) methylamine-specific corrinoid protein]---coenzyme M methyltransferase (EC 2.1.1.247)
methylated-thiol---coenzyme M methyltransferase (EC 2.1.1.251)
[methyl-Co(III) tetramethylammonium-specific corrinoid protein]---coenzyme M methyltransferase (EC 2.1.1.253)
[methyl-Co(III) glycine betaine-specific corrinoid protein]---coenzyme M methyltransferase (EC 2.1.1.377)

## Orthologs
[methyl-Co(III) methanol/glycine betaine-specific corrinoid protein]:coenzyme M methyltransferase (mtaA, K14080)
[methyl-Co(III) methylamine-specific corrinoid protein]:coenzyme M methyltransferase (mtbA, K14082)

## Comment
specific for methanol corrinoid protein (ec 2.1.1.246, following after R04384)
specific for (mono/di/tri)methylamine corrinoid protein (ec 2.1.1.247, following after R10014, R10015 or R10016)
specific for tetramethylammonium corrinoid protein (ec 2.1.1.253, following after R10017)
specific for methylated-thiol corrinoid protein (ec 2.1.1.251, following after R10001)

## Cross-references
RHEA: 45211 47195 60579 66007
